Mutation-activated AVPR2 to AVP-V2R-PKA signaling pathway
KEGG network element N00917, Homo sapiens
Type: Variant

[Definition]
AVPR2* -> GNAS -> ADCY3/6/9 -> cAMP -> PKA -> AQP2

[Steps]
1) AVPR2* activates GNAS.
2) GNAS activates ADCY3/6/9 (ADCY3, ADCY6, ADCY9).
3) ADCY3/6/9 leads to cAMP (3', 5'-Cyclic AMP).
4) cAMP activates PKA (PRKACA+PRKACB+PRKACG).
5) PKA activates AQP2.

[Variants]
554v1 (AVPR2*)  AVPR2 mutation

[Metabolites]
3',5'-Cyclic AMP (C00575)

[Genes]
AVPR2; arginine vasopressin receptor 2 (GeneID 554)
GNAS; GNAS complex locus (GeneID 2778)
ADCY3; adenylate cyclase 3 (GeneID 109)
ADCY6; adenylate cyclase 6 (GeneID 112)
ADCY9; adenylate cyclase 9 (GeneID 115)
PRKACA; protein kinase cAMP-activated catalytic subunit alpha (GeneID 5566)
PRKACB; protein kinase cAMP-activated catalytic subunit beta (GeneID 5567)
PRKACG; protein kinase cAMP-activated catalytic subunit gamma (GeneID 5568)
AQP2; aquaporin 2 (GeneID 359)

[Network maps]
AVP signaling (nt06326)

[Diseases]
Nephrogenic syndrome of inappropriate antidiuresis (H01294)
Syndrome of inappropriate secretion of antidiuretic hormone (H01682)
Disorders of antidiuretic hormone (ADH) secretion (H01683)

[References]
Bardanzellu F et al. Focus on neonatal and infantile onset of nephrogenic syndrome of inappropriate antidiuresis: 12 years later. Pediatr Nephrol 34:763-775 (2019) doi:10.1007/s00467-018-3922-6
Erdelyi LS et al. Mutation in the V2 vasopressin receptor gene, AVPR2, causes nephrogenic syndrome of inappropriate diuresis. Kidney Int 88:1070-8 (2015) doi:10.1038/ki.2015.181
